Aluminum Drug Metabolism Pathway (SMP0145352, PW147020)

Organism: Homo sapiens
Category: Metabolic

Compounds and other labels in the diagram:
Aluminum